Identification of the Early Steps in Herbicidin Biosynthesis Reveals an Atypical Mechanism of C-Glycosylation
Identification of the Early Steps in Herbicidin Biosynthesis Reveals an Atypical Mechanism of C-Glycosylation. Zhang Chen, et al. J Am Chem Soc. ;144(34):15653-15661. PMC9462585, F1

(A) Organization of the herbicidin gene cluster (her) and part of the aureonuclemycin gene cluster (anm). (B) Proposed herbicidin biosynthetic pathway and representatives of isolated herbicidin derivatives. The reactions catalyzed by Her8/9/10/11 have been verified in vitro. (C) Potential mechanism of bond formation between C5′ and C6′ if catalyzed by Her6.
